HAGH (Homo sapiens): relations recorded in PathBank
The pairs below are inferred automatically from reactions and complexes. Any citations are for those, not for the pair itself.

HAGH catalyses a step that follows the step catalysed by CBS; MTHFD1; MTHFD2.
HAGH catalyses a step that precedes the step catalysed by ATP6V1B1; GPX1 [PMID 5549561, 6816802, 8204670]; GSTM1; GSTO1 [PMID 10783391]; GSTO2; GSTP1; GSTT1; MDH2.